E3 ubiquitin ligase: KLHL13 (kelch like family member 13)
Species: Homo sapiens
Database: UbiBrowser, known E3 ligase substrates
Description: E3 family: BTB_3

Substrates (3):
- BORA (BORA aurora kinase A activator): PMID 17543862
- CCNB1 (cyclin B1): Inactivation of the Cul3/KLHL9/KLHL13 ligase leads to premature degradation of Cyclin B and exit from the mitotic state in the presence of microtubule poisons; PMID 18075312
- AURKB (aurora kinase B): The Cul3-KLHL21 E3 ubiquitin ligase targets aurora B to midzone microtubules in anaphase and is required for cytokinesis.; PMID 19995937
